Reaction: H2O + 2-Aminobenzoyl-KLRSVKQ-N-(2,4-dinitrophenyl)ethylenediamine <-> 2-Aminobenzoyl-KLR + SVKQ-N-(2,4-dinitrophenyl)ethylenediamine (SABIO-RK)

Homo sapiens: Serine endopeptidases (EC 3.4.21), KLK6 (Q92876). Source: Substrate specificity of human kallikrein 6: salt and glycosaminoglycan activation effects (PMID 16321973).
  - H2O + 2-Aminobenzoyl-KLRSVKQ-N-(2,4-dinitrophenyl)ethylenediamine => 2-Aminobenzoyl-KLR + SVKQ-N-(2,4-dinitrophenyl)ethylenediamine; recombinant; pH 7.5, 37 °C; kcat/Km(2-Aminobenzoyl-KLRSVKQ-N-(2,4-dinitrophenyl)ethylenediamine) 1.636e+06 M^-1 s^-1, concentration(2-Aminobenzoyl-KLRSVKQ-N-(2,4-dinitrophenyl)ethylenediamine) 1e-07 to 1e-05 M, concentration(unknown compound) 7.5e-09 to 1.5e-08 M, kcat 5.4 s^-1, Km(2-Aminobenzoyl-KLRSVKQ-N-(2,4-dinitrophenyl)ethylenediamine) 3.3e-06 M
  - H2O + 2-Aminobenzoyl-KLRSVKQ-N-(2,4-dinitrophenyl)ethylenediamine => 2-Aminobenzoyl-KLR + SVKQ-N-(2,4-dinitrophenyl)ethylenediamine; recombinant; pH 9, 37 °C; kcat/Km(2-Aminobenzoyl-KLRSVKQ-N-(2,4-dinitrophenyl)ethylenediamine) 2.76e+05 M^-1 s^-1, concentration(unknown compound) 7.5e-09 to 1.5e-08 M, Km(2-Aminobenzoyl-KLRSVKQ-N-(2,4-dinitrophenyl)ethylenediamine) 5.8e-06 M, concentration(2-Aminobenzoyl-KLRSVKQ-N-(2,4-dinitrophenyl)ethylenediamine) 1e-07 to 1e-05 M, kcat 1.6 s^-1